Organism: Homo sapiens

Regulation collected from pathway and interaction resources:
1. AR (Androgen receptor) regulates transcription of [this gene product] [HTRIdb; PMID 20610535]

Intercellular roles and location: intracellular

Target: CLHC1
Identifier: Q8NHS4
Protein name: Clathrin heavy chain linker domain-containing protein 1